spermine biosynthesis
Source: HumanCyc, through Pathway Commons. Organism: Homo sapiens.
These relations were computed from reaction records, so a cited paper may support only one of the underlying steps.

Relations between its molecules:
Each of S-adenosylmethioninaminium, spermidine(3+) is consumed under control of SMS [PMID 2730590, 7546290].
S-adenosylmethioninaminium is used to produce 5'-S-methyl-5'-thioadenosine [PMID 2069720, 7546290, 8343131]; spermine(4+) [PMID 7546290].
spermidine(3+) is used to produce 5'-S-methyl-5'-thioadenosine, spermine(4+) [PMID 7546290].
S-adenosyl-L-methionine zwitterion is used to produce S-adenosylmethioninaminium [PMID 10029540, 11583147].
SMS controls production of 5'-S-methyl-5'-thioadenosine, spermine(4+) [PMID 2730590, 7546290].
S-adenosylmethioninaminium reacts with spermidine(3+) [PMID 7546290].

Genes (1): SMS
Small molecules (5): 5'-S-methyl-5'-thioadenosine; S-adenosyl-L-methionine zwitterion; S-adenosylmethioninaminium; spermidine(3+); spermine(4+)